Relations of Homo sapiens STK32A in Comparative Toxicogenomics Database, through Pathway Commons
This database curates links between chemicals and genes. Its gene-to-gene pairs are inferred by rule, often only because both genes are linked to the same chemical, so the cited papers may not show a direct effect.

STK32A has its expression controlled by NOG [PMID 27188386].
STK32A is affected by 4,4'-sulfonyldiphenol [PMID 31601247]; Copper [PMID 20971185]; N-Nitrosopyrrolidine [PMID 32234424]; acrylamide [PMID 32763439]; belinostat [PMID 27188386]; benzo[a]pyrene [PMID 20106945, 27901495, 32234424]; bis(2-ethylhexyl) phthalate [PMID 31163220]; caffeic acid [PMID 19442820]; cyclosporin A [PMID 20106945]; dorsomorphin [PMID 27188386]; entinostat [PMID 26272509, 27188386]; mercury dibromide [PMID 26272509, 27188386]; methylmercury chloride [PMID 28001369]; nickel atom [PMID 24768652, 25583101]; p-chloromercuribenzoic acid [PMID 26272509, 27188386]; panobinostat [PMID 26272509, 27188386]; paracetamol [PMID 29067470]; perfluorononanoic acid [PMID 32588087]; phenylmercury acetate [PMID 26272509, 27188386]; sodium arsenite [PMID 29301061]; thapsigargin [PMID 19442820]; trichostatin A [PMID 24935251, 26272509, 27188386]; troglitazone [PMID 25572481]; valproic acid [PMID 23179753, 24383497, 26272509, 27188386, 28001369]; vorinostat [PMID 26272509, 27188386].
STK32A is affected by zoledronic acid [PMID 24714768].